Possible Homo sapiens genes, matched automatically to the figure's text: IFIT1, TYMP, IFI44L, RNF213, CX3CL1, EIF2AK2, PML, USP18, MX2, MX1, IFIT2, OAS2, TRIM21, CMPK2, IRF7, CXCL11, IDO1, XAF1, SP110, SP100, APOL1, IFIT3, HERC6, IFIH1, ISG15, BATF2, DTX3L, OAS3, NUB1, LAP3, CXCL10, APOL6, GBP2, IFI35, UBE2L6, ETV7, STAT1, IRF1, LAMP3, BATF, JAK2, GBP1, BST2, APOL2, GBP4, EPSTI1, TAP1, PSME2, PSMB9, IL15RA, PSMB8, PSMB10, PSME1, UBD, HLA-H, HLA-F, HLA-E, HLA-C, HLA-B, HLA-A, TAP2, IDS

Caption: COAD “cyan” module APOL6 subnetwork. (a) Network derived from data showed STAT and APOL6 interacting, along with many other genes with relatively few PMIDs (indicated as node color). (b) PPI network from STRING, using experimental data (purple interactions), databases (blue) at medium confidence level. APOL6, and many of the other proteins, were not shown as connected to the STAT1 pathway.
Paper: Functionally Enigmatic Genes in Cancer: Using TCGA Data to Map the Limitations of Annotations. Alexandra Maertens, et al. Sci Rep. 2020;10:4106. PMC7057977, F5
Pathway figure: COAD “cyan” module APOL6 subnetwork
